S100A4: innate immunity interactions
Curated in InnateDB. Organism: Homo sapiens.

- Complex of 3 interactors (physical association). affinity technology, PMID 23667563
- Complex of 3 interactors (physical association; S100A4 dna). chromatin immunoprecipitation assay, epithelial cell, colorectal adenocarcinoma cell line, PMID 21289293
- Complex of 4 interactors (physical association). affinity technology, PMID 23667563
- IL7R interacts with S100A4 (physical association). anti bait coimmunoprecipitation, CD4-positive helper T cell, PMID 20167604
- S100A4 physically interacts with AGER (physical interaction). affinity technology, PMID 23667563
- SMAD2 interacts with S100A4 (physical association). pull down, epithelial cell, embryonic kidney cell line, PMID 20070253; affinity chromatography technology, PMID 20070253
- SMAD3 interacts with S100A4 (physical association). anti bait coimmunoprecipitation, epithelial cell, breast adenocarcinoma cell line, PMID 20070253; pull down, epithelial cell, embryonic kidney cell line, PMID 20070253; surface plasmon resonance, epithelial cell, embryonic kidney cell line, PMID 20070253; affinity chromatography technology, PMID 20070253